Organism: Saccharomyces cerevisiae S288C
EC: 4.2.1.9
Location: Mitochondrion
General function: Involved in metabolic process
Specific function: 2,3-dihydroxy-3-methylbutanoate = 3-methyl-2- oxobutanoate + H(2)O

Reactions:
2,3-Dihydroxyisovaleric acid <=> Alpha-Ketoisovaleric acid + water
(R)-2,3-Dihydroxy-isovalerate => water + 3-Methylbutanoic acid
(R)-2,3-Dihydroxy-3-methylvalerate => water + (S)-3-methyl-2-oxovaleric acid
(R)-2,3-Dihydroxy-isovalerate => Alpha-Ketoisovaleric acid + water

Pathways:
Pantothenate and CoA biosynthesis (PW002463); Pantothenate and CoA biosynthesis (ec00770); Valine, leucine and isoleucine biosynthesis (ec00290)

Metabolites:
(R)-2,3-Dihydroxy-isovalerate; (R)-2,3-Dihydroxy-3-methylvalerate; (S)-3-methyl-2-oxovaleric acid; Alpha-Ketoisovaleric acid; water; 3-Methylbutanoic acid; 2,3-Dihydroxyisovaleric acid

Gene Ontology:
Function: carbon-oxygen lyase activity; hydro-lyase activity; dihydroxy-acid dehydratase activity; catalytic activity; lyase activity
Process: cellular metabolic process; cellular amino acid and derivative metabolic process; cellular amino acid metabolic process; cellular amino acid biosynthetic process; branched chain family amino acid biosynthetic process; metabolic process

References:
PMID 8641269, PMID 8299945, PMID 14562106

Protein: Dihydroxy-acid dehydratase, mitochondrial (ILV3, YJR016C, UniProt P39522); also called DAD, 2,3-dihydroxy acid hydrolyase